Text mining of the figure suggests these Homo sapiens genes: EGF, HEY, FURIN

Caption: (A) Typical domain structure of the vertebrate Notch receptor and ligands. Jagged and Delta ligands share from N-terminus to C-terminus the Delta/Serrate/LAG-2 domain (DSL), the Delta and OSM-11-like protein domain (DOS), a variable number of EGF repeats, transmembrane domain (TM), nuclear localization signal (NLS), and PSD95/Dlga/Zo-1domain (PDZ). Jagged1 and 2 also have a cysteine-rich domain (CR). Notch receptors have 24 to 36 EGF repeats, which mediate ligand interaction (11 and 12, shaded in pink, are in direct contact with the DOS domain of the ligands). Following these EGF repeats are 3 cysteine-rich Lin-12/Notch repeats (LNRs), a heterodimerization domain (HD), transmembrane domain (TD), the RBP-Jκ association module (RAM), 7 NLS-flanked ankyrin repeats (ANK), and the proline/glutamic acid/serine/threonine-rich degradation motif (PEST). (B) Key steps involved in the activation of the Notch signaling pathway. In the absence of Notch activity, RBP-Jκ binds to the promoters of Notch target genes such as Hes and Hey and recruits corepressors to repress transcription. Newly synthesized Notch receptor experiences a series of posttranslational modifications in the ER and Golgi body before reaching the cell surface, including the glycosylation by O-fucose-transferase (Ofut1) and Fringe as well as the S1 cleavage by furin-like convertases. In contrast, the ligands are ubiquitinated in the signaling-sending cell by ubiquitin ligases such as Mib-1, endocytosed, and then recycled back to the cell membrane. Trans-interactions between the Notch receptor and its ligands is mediated by EGF repeat 11-12 of the receptor and the DOS domain of the ligands followed by transendocytosis of the ligand. This causes unfolding of the LNR/HD domain exposing the S2 cleavage site a substrate for the ADAM (A Disintegrin And Metalloprotease) metalloproteases. S2 cleavage leads to shedding of the extracellular domain of the receptor and turns it into the substrate for the γ-secretase complex, which catalyzes the cleavage at the S3 site within the Notch transmembrane domain. This leads to the release of the NICD from the cell membrane and its subsequent translocation into the nucleus, where it displaces corepressor bound to RBP-Jκ and recruits coactivators such as Mastermind and p300 to activate gene expression.
Paper: Notch: Architect, Landscaper, and Guardian of the Intestine. MARC VOOIJS, et al. Gastroenterology. ;141(2):448-459. PMC4050496, F2
Pathway figure: Notch: Architect, Landscaper, and Guardian of the Intestine
